Organism: Rhodospirillum rubrum (strain ATCC 11170 / ATH 1.1.1 / DSM 467 / LMG 4362 / NCIMB 8255 / S1)

Sub-pathway: pyridoxine 5'-phosphate from D-erythrose 4-phosphate
Step 5 of 5: Pyridoxine 5'-phosphate synthase, gene pdxJ (Rru_A1854), UniProt Q2RT91, EC 2.6.99.2
  3-amino-2-oxopropyl phosphate + 1-deoxy-D-xylulose 5-phosphate = pyridoxine 5'-phosphate + phosphate + 2 H2O + H(+) [RHEA:15265]
  Location: Cytoplasm
  Function: Catalyzes the complicated ring closure reaction between the two acyclic compounds 1-deoxy-D-xylulose-5-phosphate (DXP) and 3-amino-2-oxopropyl phosphate (1-amino-acetone-3-phosphate or AAP) to form pyridoxine 5'-phosphate (PNP) and inorganic phosphate.
  Evidence for the pathway: by sequence model

Pathway: pyridoxine 5'-phosphate biosynthesis (cofactor biosynthesis) in Rhodospirillum rubrum (strain ATCC 11170 / ATH 1.1.1 / DSM 467 / LMG 4362 / NCIMB 8255 / S1).
